Subunit: KPNB1
Organism: Homo sapiens

Complexes listed under this subunit:
KPNB1 x2 [PDB; PDB:1f59]
H1-0, KPNB1 [PDB; PDB:6n89]
PTHLH, KPNB1 [PDB; PDB:1m5n]
SNAI1, KPNB1 [PDB; PDB:3w5k]
KPNB1-SMN-SPN complex: SPN, KPNB1, SMN1 [CORUM; PMID 12095920]
Importin complex, KPNA4 variant: KPNA4, KPNB1 [ComplexPortal; PMID 26173234, 14755292, 20818336]
Importin complex, KPNA5 variant: KPNA5, KPNB1 [ComplexPortal; PMID 26173234, 14755292, 20818336]
Importin complex, KPNA7 variant: KPNA7, KPNB1 [ComplexPortal; PMID 26173234, 14755292, 20818336, 20701745]
Importin complex, KPNA6 variant: KPNA6, KPNB1 [ComplexPortal; PMID 26173234, 10523667, 14755292, 20818336]
Importin complex, KPNA3 variant: KPNA3, KPNB1 [ComplexPortal; PMID 26173234, 10523667, 14755292, 20818336]
Importin complex, KPNA1 variant: KPNA1, KPNB1 [ComplexPortal; PMID 26173234, 10523667, 14755292, 10353244, 7892216]
HT_DM_Cluster92: NEMP2, RGPD3, NEMP1, RGPD8, RGPD1, RGPD2, RANBP2, KPNB1, RGPD4, RGPD5 x2, NXF2 x2, NXF3, NXT2, NXF1, NXT1 [Compleat; PMID 22036573]
HT_SC_Cluster23: RGPD3, IPO5, KPNA3, KPNA4, KPNA5, OGG1, RANBP6, KPNA6, RANBP1, PCYT1A, NUP153, KPNA1, KPNB1, NOLC1, GCC2, SENP5, RGPD5 x2, SENP2, SENP1, PCYT1B [Compleat]
KPNA2-KPNB1 complex: KPNA2, KPNB1 [CORUM, Compleat, ComplexPortal, PDB; PMID 26173234, 9323134, 11448961, 7627554, 14755292, 10353244; PDB:8gcn, PDB:1qgr, PDB:9b4y, PDB:1qgk]
Importin complex, Snurportin variant: SNUPN x2, KPNB1 x2 [ComplexPortal, PDB; PMID 26173234, 14755292, 9670026, 20476751, 18187419; PDB:2qna, PDB:2p8q, PDB:2q5d, PDB:2P8Q, PDB:3lww]